Anterior and posterior commissure morphogenesis enabled by dpysl2b and klc1a Drer
Organism: Danio rerio
Type: Gene Ontology causal activity model
Gene products: dpysl2b, klc1a

Activities:
1. activity of dpysl2b [PMID 38830696]
   is causally upstream of or within anterior commissure morphogenesis [PMID 38830696]
2. activity of dpysl2b [PMID 38830696]
   is causally upstream of or within posterior commissure morphogenesis [PMID 38830696]
3. activity of klc1a [PMID 38830696]
   is causally upstream of or within anterior commissure morphogenesis [PMID 38830696]
4. activity of klc1a [PMID 38830696]
   is causally upstream of or within posterior commissure morphogenesis [PMID 38830696]